Automatic matches of the figure's words to Homo sapiens gene names (unchecked): CIT, PDHX, MAL, IDH2, RPE, FH

Caption: The infectious spleen and kidney necrosis virus (ISKNV) induced the changes of glucose metabolism in the cellular transcriptomic, proteomic, and metabolomics of Chinese perch brain cell line (CPB) cells at its replication cycle. Changes in the levels of enzymes of genes (rhombus), proteins (ellipses), and metabolites (rectangles) relative to control controls are color-coded to represent upregulation (red) or downregulation (green). Colorless boxes indicate that no difference was detected. Transcriptome date were collected from three groups of parallel samples of CPB cells using RNA-Seq. Proteomics date were collected from three groups of parallel samples of CPB cells using iTRAQ proteomics. Metabolomics data were collected from six groups of parallel samples of CPB cells using LC-MS. Numeric values for the transcriptomic and proteomic data are given in Hu et al. [] and Wu et al. []. Abbreviations: Glucose (Glu), Glucose-6-phosphate (G6P), Fructose-6-phosphate (F6P), Fructose 1,6-bisphosphate (F1,6BP), Glyceraldehyde 3-phosphate (G3P); 3-phosphoglycerate (3-PG), 2-phosphoglycerate (2-PG), Phosphoenolpyruvate (PEP), Pyruvate, Acetyl-CoA (Ac-CoA), Glutamine (Gln), α-Ketoglutaric acid (α-KG), Succinate (Suc), Fumarate (Fum), Malate (Mal), Oxaloacetate (OAA), Citrate (Cit), Isocitrate (Iso-cit), Histidine (His), Xylulose 5-phosphate (X5P), Ribose 5-phosphate (R5P), Erythrose 4-phosphate (E4P), Sedoheptulose 7-phosphate (S7P), Ribulose 5-phosphate (RL5P), 6-Phospho-gluconate (6PG), 6-Phospho-d-glucono-1,5-lactone (6PGL).
Paper: Accelerated Metabolite Levels of Aerobic Glycolysis and the Pentose Phosphate Pathway Are Required for Efficient Replication of Infectious Spleen and Kidney Necrosis Virus in Chinese Perch Brain Cells. Xixi Guo, et al. Biomolecules. 2019 Sep;9(9):440. PMC6770389, Figure 1
Pathway figure: The infectious spleen and kidney necrosis virus (ISKNV) induced the changes of glucose metabolism
